# microRNA 330
KEGG ortholog K17373
Symbol: MIR330

Pathways
* MicroRNAs in cancer (map05206)

Functional classification
* KEGG Orthology (KO) > Brite Hierarchies > RNA family > Non-coding RNAs
* Non-coding RNAs > Small non-coding RNA > Micro RNA

Genes in model organisms
* Homo sapiens (human): MIR330
* Mus musculus (house mouse): Mir330
* Rattus norvegicus (rat): Mir330

References
* Li Y et al. miR-330 regulates the proliferation of colorectal cancer cells by targeting Cdc42. Biochem Biophys Res Commun 431:560-5 (2013) doi:10.1016/j.bbrc.2013.01.016
